MNXR204716: reaction in the MetaNetX namespace

Reaction: (9Z,12Z)-octadecadienoate + acyl carrier protein = linoleic acid ACP (all cis) + H2O
Not balanced or not checked.
Compounds:
- (9Z,12Z)-octadecadienoate (MNXM1108069; chebi:30245), C18H31O2, charge -1, SMILES CCCCC/C=C\C/C=C\CCCCCCCC(=O)[O-]
- acyl carrier protein (MNXM1563620; vmhM:ACP), H4S*, charge 0, SMILES [H]S[*]([H])([H])[H]
- linoleic acid ACP (all cis) (MNXM1564020; vmhM:lnlcACP), C18H31OS*, charge 0, SMILES [*]SC(=O)CCCCCCC/C=C\C/C=C/CCCCC
- H2O (WATER; mnx:WATER), H2O, charge 0, SMILES [H]O[H]

The same reaction in each source database:
- VMH FA1821ACPH: Water + linoleic acid ACP (all cis) => h + acyl carrier protein + linoleate
